Organism: Homo sapiens

Regulation collected from pathway and interaction resources:
- AR (Androgen receptor) regulates transcription of [this gene product] [HTRIdb; PMID 20610535]
- CREB1 (Cyclic AMP-responsive element-binding protein 1) induces transcription of [this gene product] [Pavlidis2021, TRRUST, DoRothEA confidence D; PMID 22027994]
- TRIM28 (Transcription intermediary factor 1-beta) regulates transcription of [this gene product] [PAZAR; PMID 17542650]

Intercellular roles and location: intracellular

Target: NMNAT2
Identifier: Q9BZQ4
Protein name: Nicotinamide/nicotinic acid mononucleotide adenylyltransferase 2